CAMK2G (calcium/calmodulin dependent protein kinase II gamma)
Homo sapiens, iPTMnet

Substrates (phosphorylation sites) (23):
- ADCY3 (adenylate cyclase 3): S1076 (HPRD); S1076 (SIGNOR); PMID 8798667, 9768837
- ATF1 (activating transcription factor 1): S63 (HPRD); PMID 20068231, 8663317
- BAD (BCL2 associated agonist of cell death): S134 (neXtProt); PMID 22103330
- CAMK2G (calcium/calmodulin dependent protein kinase II gamma): T287 (neXtProt); T287 (UniProt); PMID 14722083, 23289753, 16690701
- CHAT (choline O-acetyltransferase): T574 (HPRD); T456 (HPRD); PMID 12486117
- CREM (cAMP responsive element modulator): S87 (HPRD); PMID 8404858
- EGFR (epidermal growth factor receptor): S1070 (HPRD); S1071 (HPRD); S1071 (SIGNOR); PMID 10347170, 1309762, 16799092
- FLNA (filamin A): S2515 (HPRD); PMID 11290523
- GRIA1 (glutamate ionotropic receptor AMPA type subunit 1): S645 (HPRD); S849 (HPRD); PMID 7877986, 12609872, 9407043
- GRIA4 (glutamate ionotropic receptor AMPA type subunit 4): S862 (HPRD); PMID 10366608
- HDAC5 (histone deacetylase 5): S259 (SIGNOR); S498 (SIGNOR); PMID 11114197
- MYLK (myosin light chain kinase): S1760 (HPRD); PMID 10748018, 18088087, 2160950
- NCOR2 (nuclear receptor corepressor 2): S2407 (SIGNOR); PMID 22888005
- PEA15 (proliferation and apoptosis adaptor protein 15): S116 (HPRD); PMID 12808093, 17287340, 18212344, 18452278, 18578522, 18669648, 18767875, 19413330, 19651622, 19664995, 20068231, 20166139 and 1 more
- PLCB3 (phospholipase C beta 3): S537 (HPRD); PMID 15302935, 18669648, 19651622, 20068231
- RARA (retinoic acid receptor alpha): T210 (neXtProt); PMID 17431504
- RRAD (RRAD, Ras related glycolysis inhibitor and calcium channel regulator): S273 (HPRD); PMID 7876254, 9677319
- RYR1 (ryanodine receptor 1): S2843 (HPRD); PMID 14532276, 8380342
- SPR (sepiapterin reductase): S213 (HPRD); PMID 11825621
- STAT1 (signal transducer and activator of transcription 1): S727 (HPRD); PMID 11839738, 11972023, 12637327, 14963018, 15322115, 18452278, 18669648, 18691976, 20058876, 20068231, 7543024, 7690989 and 1 more
- STAT3 (signal transducer and activator of transcription 3): S727 (neXtProt); PMID 18483256
- SYN1 (synapsin I): S568 (HPRD); S605 (HPRD); PMID 3118371
- TH (tyrosine hydroxylase): S19 (HPRD); PMID 11359875, 6150037
